Decreased spermatogenesis leads to Decrease, Fecundity
Key event relationship 2620, AOP-Wiki
Upstream event: Decreased spermatogenesis
Downstream event: Decrease, Fecundity

Part of:
- Ionizing radiation leads to reduced reproduction in Eisenia fetida via reduced spermatogenesis and cocoon hatchability (AOP 444)